sms-3, Protein SMS-3 (Caenorhabditis elegans)
=============================================

Lipid-related gene in the LIPID MAPS Proteome Database (LMP007823). Gene ID 175313. UniProt Q965Q4.

Synonyms: CELE_Y22D7AL.8
Catalytic Activity: A ceramide + a phosphatidylcholine = a sphingomyelin + a 1,2-diacyl-sn-glycerol.
Function: Bidirectional lipid cholinephosphotransferase capable of converting phosphatidylcholine (PC) and ceramide to sphingomyelin (SM) and diacylglycerol (DAG) and vice versa. Direction is dependent on the relative concentrations of DAG and ceramide as phosphocholine acceptors. Directly and specifically recognizes the choline head group on the substrate. Also requires two fatty chains on the choline-P donor molecule in order to be recognized efficiently as a substrate. Does not function strictly as a SM synthase (By similarity).
Pathway: Lipid metabolism; sphingolipid metabolism.
Similarity: Belongs to the sphingomyelin synthase family.
Subcellular Location: Membrane ; Multi-pass membrane protein .
GO function: ceramide cholinephosphotransferase activity (ISS); sphingomyelin synthase activity (IEA)
GO process: sphingomyelin biosynthetic process (ISS)
GO component: integral component of membrane (NAS)
Domains: Sphingomyelin synthase-like domain